A biochemical reaction

Equation:
Cyanuric acid + H2O <=> 1-Carboxybiuret

Compounds:
- H2O (C00001, H2O)
- Cyanuric acid (C06554, C3H3N3O3)
- 1-Carboxybiuret (C22084, C3H5N3O4)

Pathways:
- Atrazine degradation (map00791)
- Metabolic pathways (map01100)
- Microbial metabolism in diverse environments (map01120)

This reaction is cyanuric acid amidohydrolase.
KEGG reaction R12332

Enzymes:
- cyanuric acid amidohydrolase (EC 3.5.2.15)

Orthologs:
- cyanuric acid amidohydrolase (atzD, K03383)

Cross-references:
- RHEA: 70366
